CD8B2 (Homo sapiens): relations recorded in Comparative Toxicogenomics Database

CD8B2 is affected by benzo[a]pyrene [PMID 30157460].